Low oxygen sensing mechanisms in plants are mediated by the N-end rule pathway and ROS
Low Oxygen Response Mechanisms in Green Organisms. Valeria Banti, et al. Int J Mol Sci. 2013 Mar;14(3):4734-4761. PMC3634410, F2

Low oxygen sensing mechanisms in plants are mediated by the N-end rule pathway and ROS. Group VII ERF transcription factors bear a conserved Met-Cys N-degron that, under normoxia, targets them to constitutive proteasomal degradation, through a branch of the N-end rule pathway that relies on the production of oxydized cysteine (*Cys) as an intermediate. Oxygen limiting conditions lead, instead, to stabilization of the Met-Cys N-degron, thereby allowing ERFVII to migrate into the nucleus and activate transcription of low oxygen-responsive genes. Low oxygen responses under anoxia also depend on the accumulation of reactive oxygen species (ROS), which triggers the accumulation of ROS-responsive transcription factors and may regulate cysteine-containing enzymes, contributing to the activation of MPKs. This triggers a signaling cascade leading to enhanced plant tolerance. Abbreviations: MetAPs, Met-aminopeptidases; ATE1/2, Arg-tRNA transferase 1/2; PRT6, Proteolysis 6; poly-Ub, poly-ubiquitin chain; MPKs, MAP kinases.

Candidate Homo sapiens genes, from OCR of the figure and alias matching: ATE1
